Organism: Saccharomyces cerevisiae S288C
EC: 3.1.1.23
General function: triglyceride metabolic process
Specific function: Converts monoacylglycerides (MAG) to free fatty acids and glycerol. Required for efficient degradation of MAG, short-lived intermediates of glycerolipid metabolism which may also function as lipid signaling molecules. Controls inactivation of the signaling lipid N-palmitoylethanolamine (PEA).

Reactions
MG(16:0/0:0/0:0) + water => Palmitic acid + hydron + Glycerol
MG(10:0/0:0/0:0) + water => Palmitic acid + hydron + Glycerol
MG(12:0/0:0/0:0) + water => Palmitic acid + hydron + Glycerol
MG(14:0/0:0/0:0) + water => Palmitic acid + hydron + Glycerol
MG(15:0/0:0/0:0) + water => Palmitic acid + hydron + Glycerol
MG(14:1(9Z)/0:0/0:0) + water => Palmitic acid + hydron + Glycerol
MG(22:1(13Z)/0:0/0:0) + water => Palmitic acid + hydron + Glycerol
MG(16:1(9Z)/0:0/0:0) + water => Palmitic acid + hydron + Glycerol
MG(18:0/0:0/0:0) + water => Palmitic acid + hydron + Glycerol
MG(18:1(9Z)/0:0/0:0) + water => Palmitic acid + hydron + Glycerol
MG(24:1(15Z)/0:0/0:0) + water => Palmitic acid + hydron + Glycerol
MG(20:0/0:0/0:0) + water => Palmitic acid + hydron + Glycerol
MG(27:0/0:0/0:0) + water => Palmitic acid + hydron + Glycerol
MG(29:0/0:0/0:0) + water => Palmitic acid + hydron + Glycerol
MG(25:0/0:0/0:0) + water => Palmitic acid + hydron + Glycerol
MG(22:0/0:0/0:0) + water => Palmitic acid + hydron + Glycerol

Pathways
Triacylglycerol metabolism (PW002695); Triacylglycerol metabolism TG(10:0/10:0/10:0) (PW007514); Triacylglycerol metabolism TG(10:0/10:0/12:0) (PW007575); Triacylglycerol metabolism TG(10:0/10:0/14:0) (PW007576); Triacylglycerol metabolism TG(10:0/10:0/14:1(9Z)) (PW007578)

Metabolites
Palmitic acid; Glycerol; hydron; water; MG(14:1(9Z)/0:0/0:0); MG(16:1(9Z)/0:0/0:0); MG(18:1(9Z)/0:0/0:0); MG(22:1(13Z)/0:0/0:0); MG(24:1(15Z)/0:0/0:0)

Gene Ontology
Function: triglyceride catabolic process; triglyceride metabolic process; endoplasmic reticulum; membrane; lipid particle; mitochondrial outer membrane; acylglycerol lipase activity; regulation of signal transduction

Protein: Monoglyceride lipase (YJU3, YKL094W, UniProt P28321); also called MGL, Monoacylglycerol hydrolase, Monoacylglycerol lipase, Serine hydrolase YJU3, MAG hydrolase, MGH, MAG lipase, MAGL